Reaction: 48 hexadecanoate + 89 (9Z)-octadecenoate + 63 cis-hexadec-7-enoate = 200 generic fatty acid chain coming from wax ester degradation
Not balanced or not checked.
Compounds:
- hexadecanoate (MNXM108; chebi:7896), C16H31O2, charge -1, SMILES CCCCCCCCCCCCCCCC(=O)[O-]
- (9Z)-octadecenoate (MNXM1364393; chebi:30823), C18H33O2, charge -1, SMILES CCCCCCCC/C=C\CCCCCCCC(=O)[O-]
- cis-hexadec-7-enoate (MNXM5089; seedM:cpd16618)
- generic fatty acid chain coming from wax ester degradation (MNXM11663; seedM:cpd16603)

The same reaction in each source database:
- ModelSEED: 0.24 Palmitate + 0.445 Oleate + 0.315 cis-hexadec-7-enoate = generic fatty acid chain coming from wax ester degradation

Names: generic fatty acid of wax assembly; AFATTYACID_WAX-ASSEMBLY-RXN

Source identifiers: ModelSEED rxn12351
MetaNetX MNXR144789
